General transcriptional corepressor TUP1 (TUP1, UniProt P16649)

Organism: Saccharomyces cerevisiae S288C

Regulation:
Phosphorylated CRE-binding bZIP protein SKO1 activates (+) General transcriptional corepressor TUP1

Function:
Acts as component of the CYC8-TUP1 corepressor complex which is involved in the repression of many genes in a wide variety of physiological processes including heme-regulated and catabolite repressed genes. May also be involved in the derepression of at least some target genes. The complex is recruited to target genes by interaction with DNA-bound transcriptional repressors, like MATALPHA2, MIG1, RFX1 and SKO1. The complex recruits histone deacetylases to produce a repressive chromatin structure, interacts with hypoacetylated N-terminal tails of histones H3 and H4 that have been programmed for repression by the action of histone deacetylases and interferes directly with the transcriptional machinery by associating with the RNA polymerase II mediator complex. - Uniprot